Key approved pharmacological agents for the IL-23R pathway
The IL-23R and Its Genetic Variants: A Hitherto Unforeseen Bridge Between the Immune System and Cancer Development. Salvatore Audia, et al. Cancers (Basel). 2025 Jan;17(1). PMC11718844, F5

Key approved pharmacological agents for the IL-23R pathway. The figure illustrates the principal authorized pharmacological agents that interfere with IL-23R or its downstream effectors and impede the IL-23R signaling pathway. Created in BioRender. www.biorender.com/ (accessed on 20 December 2024)

Candidate Homo sapiens genes, from OCR of the figure and alias matching: IL23R, TYK2, JAK2
